A pathway curated in 4 organisms.

Sub-pathway: 3alpha(S)-strictosidine from secologanin and tryptamine
Step 1 of 1:
- Strictosidine synthase (EC 3.5.99.13), 2 proteins: 3alpha(S)-strictosidine + H2O = secologanin + tryptamine
- Protein STRICTOSIDINE SYNTHASE-LIKE 11 (EC 3.5.99.13), 1 protein: 3alpha(S)-strictosidine + H2O = secologanin + tryptamine
- Protein STRICTOSIDINE SYNTHASE-LIKE 12 (EC 3.5.99.13), 1 protein: 3alpha(S)-strictosidine + H2O = secologanin + tryptamine
- Strictosidine synthase 1 (EC 3.5.99.13), 1 protein: 3alpha(S)-strictosidine + H2O = secologanin + tryptamine; secologanin + serotonin = (2S,3R,4S)-5-(methoxycarbonyl)-4-[(1S)-2,3,4,9-tetrahydro-1H-beta-carbolin-2-ium-6-ol-1-ylmethyl]-3-vinyl-3,4-dihydro-2H-pyran-2-yl beta-D-glucopyranoside + H2O

Pathway: 3alpha(S)-strictosidine biosynthesis (alkaloid biosynthesis).
